Coenzyme A biosynthesis in Synechococcus sp. (strain JA-3-3Ab) (Cyanobacteria bacterium Yellowstone A-Prime)

Class: Cofactor biosynthesis

Sub-pathway: CoA from (R)-pantothenate
Step 1 of 5: Type III pantothenate kinase, gene coaX (CYA_0337), UniProt Q2JXC9, EC 2.7.1.33
  (R)-pantothenate + ATP = (R)-4'-phosphopantothenate + ADP + H(+) [RHEA:16373]
  Cofactors: NH4(+), K(+)
  Location: Cytoplasm
  Function: Catalyzes the phosphorylation of pantothenate (Pan), the first step in CoA biosynthesis.
  Evidence for the pathway: by sequence model
Step 4 of 5: Phosphopantetheine adenylyltransferase, gene coaD (CYA_2681), UniProt Q2JRG2, EC 2.7.7.3
  (R)-4'-phosphopantetheine + ATP + H(+) = 3'-dephospho-CoA + diphosphate [RHEA:19801]
  Cofactors: Mg(2+)
  Location: Cytoplasm
  Function: Reversibly transfers an adenylyl group from ATP to 4'-phosphopantetheine, yielding dephospho-CoA (dPCoA) and pyrophosphate.
  Evidence for the pathway: by sequence model
Step 5 of 5: Dephospho-CoA kinase, gene coaE (CYA_0565), UniProt Q2JWS5, EC 2.7.1.24
  3'-dephospho-CoA + ATP = ADP + CoA + H(+) [RHEA:18245]
  Location: Cytoplasm
  Evidence for the pathway: by sequence model
